Organism: Homo sapiens

Regulation collected from pathway and interaction resources:
1. GRHL3 (Grainyhead-like protein 3 homolog) activates [this gene product] [SPIKE; PMID 20643356]
2. hsa-miR-503 targets the mRNA of [this gene product] [miRTarBase; PMID 24405610]
3. Binding partners, no direction known: DVL1 [DOMINO, SPIKE; PMID 18256687]

Intercellular roles and location: intracellular

Target: ARHGEF19
Identifier: Q8IW93
Protein name: Rho guanine nucleotide exchange factor 19